Organism: Succinatimonas hippei (strain DSM 22608 / JCM 16073 / KCTC 15190 / YIT 12066)

Sub-pathway: O-acetyl-L-homoserine from L-homoserine
Step 1 of 1: Homoserine O-acetyltransferase, gene metAA, UniProt E8LIC0, EC 2.3.1.31
  L-homoserine + acetyl-CoA = O-acetyl-L-homoserine + CoA [RHEA:13701] PMID:28581482
  Location: Cytoplasm
  Evidence for the pathway: by sequence model

Pathway: L-methionine biosynthesis via de novo pathway (amino-acid biosynthesis) in Succinatimonas hippei (strain DSM 22608 / JCM 16073 / KCTC 15190 / YIT 12066).
